Organism: Synechococcus elongatus (strain ATCC 33912 / PCC 7942 / FACHB-805) (Anacystis nidulans R2)

Sub-pathway: 1-deoxy-D-xylulose 5-phosphate from D-glyceraldehyde 3-phosphate and pyruvate
Step 1 of 1: 1-deoxy-D-xylulose-5-phosphate synthase, gene dxs (Synpcc7942_0430), UniProt Q8GAA0, EC 2.2.1.7
  D-glyceraldehyde 3-phosphate + pyruvate + H(+) = 1-deoxy-D-xylulose 5-phosphate + CO2 [RHEA:12605]
  Cofactors: Mg(2+), thiamine diphosphate
  Function: Catalyzes the acyloin condensation reaction between C atoms 2 and 3 of pyruvate and glyceraldehyde 3-phosphate to yield 1-deoxy-D-xylulose-5-phosphate (DXP).
  Evidence for the pathway: by sequence model

Pathway: 1-deoxy-D-xylulose 5-phosphate biosynthesis (metabolic intermediate biosynthesis) in Synechococcus elongatus (strain ATCC 33912 / PCC 7942 / FACHB-805) (Anacystis nidulans R2).
